Organism: Rhizobium johnstonii (strain DSM 114642 / LMG 32736 / 3841) (Rhizobium leguminosarum bv. viciae)

Sub-pathway: L-seryl-tRNA(Sec) from L-serine and tRNA(Sec)
Step 1 of 1: Serine--tRNA ligase, gene serS (RL2049), UniProt Q1MHM2, EC 6.1.1.11
  tRNA(Ser) + L-serine + ATP = L-seryl-tRNA(Ser) + AMP + diphosphate + H(+) [RHEA:12292]
  tRNA(Sec) + L-serine + ATP = L-seryl-tRNA(Sec) + AMP + diphosphate + H(+) [RHEA:42580]
  Location: Cytoplasm
  Evidence for the pathway: by sequence model

Pathway: selenocysteinyl-tRNA(Sec) biosynthesis (aminoacyl-trna biosynthesis) in Rhizobium johnstonii (strain DSM 114642 / LMG 32736 / 3841) (Rhizobium leguminosarum bv. viciae).
